Caption: Life cycle and functions of the peroxisomes in M. oryzae. (a) Model of life cycle of the peroxisomes. The peroxisomes are synthesized from the ER and then mature through peroxisome biogenesis process. During the fission inducing condition, the matured peroxisomes can be elongated, and then the daughter peroxisomes can be produced by the fission process, the newly formed peroxisomes will mature through the biogenesis process, and the matured peroxisomes can be elongated again for another fission cycle. When the fission inducing condition is removed, the redundant peroxisomes can be eliminated through pexophagy process. (b) Function of the peroxisomes during fungal infection. When the conidia attach the host surface, the cAMP/PKA signaling pathway is activated, leading to mobilization of the lipid stores by lipolysis, and produces the fatty acids and glycerol. The glycerol will be used to generate turgor. The fatty acids will be taken by the peroxisomes for β-oxidation, which can produce mass of acetyl CoA. Acetyl CoA can be used by the glyoxylate cycle and gluconeogenesis to produce glucose for infection or be used to synthesize melanin and cell wall components. Together with the glycerol generated turgor, these products can help the fungus to penetrate the cuticle and colonize in the host cells.
Paper: Roles of Peroxisomes in the Rice Blast Fungus. Xiao-Lin Chen, et al. Biomed Res Int. 2016;2016:9343417. PMC5004026, F1
Pathway figure: Life cycle and functions of the peroxisomes in M
